Compound: Irinotecan
KEGG compound C16641

Properties
- Formula: C33H38N4O6
- Exact mass: 586.2791
- Mol weight: 586.68

Reactions
- Irinotecan + H2O <=> SN-38 + 1,4'-Bipiperidine-1'-carboxylic acid (R08255, EC 3.1.1.1)
- Irinotecan <=> APC (R08256, EC 1.14.14.-)
- Irinotecan + 2 [Reduced NADPH---hemoprotein reductase] + 2 Oxygen <=> NPC + Glutaral + 2 [Oxidized NADPH---hemoprotein reductase] + 2 H2O (R08257, EC 1.14.14.-)

Pathways
- Drug metabolism - other enzymes (map00983)

Classification
- Phytochemical compounds > Alkaloids > Alkaloids derived from tryptophan and anthranilic acid > Quinoline alkaloids
- Prodrugs [br08324.html]

Comment
- Same as: D08086

Cross-references
- CAS: 97682-44-5
- PubChem: 51090967
- ChEBI: 80630
- PDB-CCD: CP0[PDBj]
- J-GLOBAL: J261.801J
